Kinetic measurements of one enzymatic reaction
Geobacillus kaustophilus: Acting on amino acids and derivatives (EC 5.1.1), menC (Q5L1G9). Source: Evolution of enzymatic activities in the enolase superfamily: N-succinylamino acid racemase and a new pathway for the irreversible conversion of D- to L-amino acids (PMID 16584181).
  - forward direction; recombinant; pH 7.9, 25 °C; Km(N-Succinyl-L-leucine) 0.0013 ± 0.0002 M, kcat/Km(N-Succinyl-D-leucine) 1.3e+04 ± 1000 M^-1 s^-1, kcat 17 ± 1 s^-1

Reaction: N-Succinyl-L-leucine <-> N-Succinyl-D-leucine (SABIO-RK)
MetaNetX Reaction: MNXR133962